Phosphatidylethanolamine biosynthesis in Citrobacter koseri (strain ATCC BAA-895 / CDC 4225-83 / SGSC4696)

Class: Phospholipid metabolism

Sub-pathway: phosphatidylethanolamine from CDP-diacylglycerol
Step 2 of 2: Phosphatidylserine decarboxylase proenzyme, gene psd (CKO_03674), UniProt A8AMN8, EC 4.1.1.65
  a 1,2-diacyl-sn-glycero-3-phospho-L-serine + H(+) = a 1,2-diacyl-sn-glycero-3-phosphoethanolamine + CO2 [RHEA:20828]
  Cofactors: pyruvate
  Location: Cell membrane; Peripheral membrane protein
  Evidence for the pathway: by sequence model
